MNXR185924: reaction in the MetaNetX namespace

Reaction: 10-deoxymethymycin + 2 H(+) + 2 Reduced-ferredoxins + O2 = methymycin + 2 Oxidized-ferredoxins + H2O
Mass and charge balanced.

The same reaction in each source database:
- ModelSEED rxn44765: O2 + 2 H+ + YC-17 + 2 Reduced-ferredoxins = H2O + Methymycin + 2 Oxidized-ferredoxins
